Klhl17 (kelch-like 17)
Mus musculus, UbiBrowser, known E3 ligase substrates

E3 family: BTB_3

Substrates (1):
- Grik2 (glutamate receptor, ionotropic, kainate 2 (beta 2)): PMID 22199232
